KLC2: pathway-derived functional interactions
Reactome functional interaction network. Organism: Homo sapiens.

KLC2 is acted on by [catalysis] BACE1.
KLC2 is functionally linked, without direction, to [same complex, shared input] ACTR10, ACTR1A, APP, ARCN1, CAPZA1, CAPZA2, CAPZA3, CAPZB, CDC42, COPA, COPB1, COPB2, COPE, COPG1, COPG2, COPZ1, COPZ2, DCTN1, DCTN2, DCTN3, DCTN4, DCTN5, DCTN6, KDELR1, KDELR2, KDELR3, KIF5A, KTN1, RAB1B, RAC1, RHOA, RHOG, SEC22B, SURF4, TMED10, TMED2, TMED3, TMED7, TMED9.
KLC2 is functionally linked, without direction, to [shared input] ACTR1B, BNIP1, DYNC1H1, DYNC1I1, DYNC1I2, DYNC1LI1, DYNC1LI2, DYNLL1, DYNLL2, HLA-DPA1, HLA-DPB1, HLA-DQA1, HLA-DQA2, HLA-DQB1, HLA-DQB2, HLA-DRA, HLA-DRB1, HLA-DRB3, HLA-DRB4, HLA-DRB5, NBAS, OSBPL1A, RAB7A, RILP, RINT1, SPTBN2, STX18, USE1, ZW10.